beta-D-xylosyl-(1<->1')-N-(9Z-octadecenoyl)-sphing-4-enine (cpd39737) in ModelSEED biochemistry

formula C41H77NO7, charge 0; SMILES CCCCCCCC/C=C\CCCCCCCC(=O)N[C@@H](CO[C@@H]1OC[C@@H](O)[C@H](O)[C@H]1O)[C@H](O)/C=C/CCCCCCCCCCCCC; InChIKey DFXVGNVLVOXYBX-QTCJPVROSA-N

Synonyms: 1-(beta-D-xylosyl)-N-oleoylsphing-4-enine; beta-D-xylosyl-ceramide(d18:1(4E)/18:1(9Z))

ChEBI 189081

Formed in:
- UDP-xylose + N-(9Z-octadecenoyl)-sphing-4-enine <=> UDP + H+ + beta-D-xylosyl-(1<->1')-N-(9Z-octadecenoyl)-sphing-4-enine (rxn56886)
Consumed in:
- Cholesterol + beta-D-xylosyl-(1<->1')-N-(9Z-octadecenoyl)-sphing-4-enine <=> cholesteryl 3-beta-D-xyloside + N-(9Z-octadecenoyl)-sphing-4-enine (rxn56887)